Organism: Homo sapiens
Source: DisGeNet, disease

Members (2):
1. PDE4D, PRKAR1A

Category: ACRODYSOSTOSIS 1 WITH OR WITHOUT HORMONE RESISTANCE